Pathway: dUMP biosynthesis
Organism: Saccharolobus solfataricus (strain ATCC 35092 / DSM 1617 / JCM 11322 / P2) (Sulfolobus solfataricus)

Class: Pyrimidine metabolism

Sub-pathway: dUMP from dCTP (dUTP route)
Step 1 of 2: dCTP deaminase, gene dcd (SSO0190), UniProt Q980T7, EC 3.5.4.13
  dCTP + H2O + H(+) = dUTP + NH4(+) [RHEA:22680]
  Evidence for the pathway: by sequence model
